Organism: Homo sapiens
Source: HGNC, mainclass

Members (49):
1. DNAJA1, DNAJA2, DNAJA3, DNAJA4, DNAJB1, DNAJB11, DNAJB12, DNAJB13, DNAJB14, DNAJB2, DNAJB3, DNAJB4, DNAJB5, DNAJB6, DNAJB7, DNAJB8, DNAJB9, DNAJC1, DNAJC10, DNAJC11, DNAJC12, DNAJC13, DNAJC14, DNAJC15, DNAJC16, DNAJC17, DNAJC18, DNAJC19, DNAJC2, DNAJC21, DNAJC22, DNAJC24, DNAJC25, DNAJC27, DNAJC28, DNAJC3, DNAJC30, DNAJC4, DNAJC5, DNAJC5B, DNAJC5G, DNAJC6, DNAJC7, DNAJC8, DNAJC9, GAK, HSCB, SACS, SEC63

Category: DNAJ (HSP40) heat shock proteins